Relations of Homo sapiens SMPD4 in HumanCyc, through Pathway Commons
These relations were computed from reaction records, so a cited paper may support only one of the underlying steps.

SMPD4 catalyses a step that follows the step catalysed by SAMD8 [PMID 16517606]; SGMS1 [PMID 16517606, 17449912]; SGMS2 [PMID 16517606].
SMPD4 catalyses a step that precedes the step catalysed by ASAH2 [PMID 16517606]; CERK [PMID 16517606]; PCYT1A [PMID 7918629, 16517606]; PCYT1B [PMID 16517606]; PHOSPHO1 [PMID 15175005, 16517606]; SAMD8 [PMID 16517606]; SGMS1 [PMID 16517606, 17449912]; SGMS2 [PMID 16517606].
SMPD4 controls consumption of sphingomyelin d18:1(1+) [PMID 16517606].
SMPD4 controls production of ceramide [PMID 16517606]; choline phosphate(1-) [PMID 16517606].